Organism: Bos taurus
Type: enzyme
General function: Involved in SH3 domain binding
Specific function: Immunoglobulin-like cell surface receptor for CD47. Acts as docking protein and induces translocation of PTPN6, PTPN11 and other binding partners from the cytosol to the plasma membrane. Supports adhesion of cerebellar neurons, neurite outgrowth and glial cell attachment. May play a key role in intracellular signaling during synaptogenesis and in synaptic function. Involved in the negative regulation of receptor tyrosine kinase-coupled cellular responses induced by cell adhesion, growth factors or insulin. Mediates negative regulation of phagocytosis, mast cell activation and dendritic cell activation. CD47 binding prevents maturation of immature dendritic cells and inhibits cytokine production by mature dendritic cells (By similarity).

## Associated metabolites
L-Tyrosine

Protein: Tyrosine-protein phosphatase non-receptor type substrate 1 (gene SIRPA, UniProt O46631, BMDBP01231)